Pathway figure: Fatty acid synthesis and triacylglycerol assembly pathways in plants
Paper: Synergistic mechanisms of DGAT and PDAT in shaping triacylglycerol diversity: evolutionary insights and metabolic engineering strategies. Wen-Lu Cai, et al. Front Plant Sci. 2025;16(NA). PMC12259708, F2
Possible Homo sapiens genes, matched automatically to the figure's text: LPA, DGAT1, PC, FAS, DGAT2

Caption: Fatty acid synthesis and triacylglycerol assembly pathways in plants. Blue lines indicate acyl flow direction. Black lines represent the Kennedy pathway. Yellow lines indicate the involvement of PC in the DAG synthesis pathway. Green arrows show TAG synthesis pathways in which PDAT participate. Red arrows represent TAG synthesis pathways involving DGAT2. The dashed lines indicate that the reactions occur less frequently in TAG synthesis pathway. Box with undercolor: Enzymes involved in TAG synthesis pathway. Acyl-CoA pool: elongation≥20C; PC pool: desaturation. Abbreviations: F.A.S: fatty acid synthesis; A.E.: Acyl editing; G3P: glycerol-3-phosphate; LPA: lysophosphatidic acid; PA: phosphatidic acid; DAG: diacylglycerol; PC: phosphatidylcholine; TAG: triacylglycerol; GPAT: glycerol-3-phosphate acyltransferase; LPAAT: lysophosphatidic acid acyltransferase; PAP: phosphatidic acid phosphatase; DGAT: acyl-CoA:diacylglycerol acyltransferase; PDAT: phospholipid:diacylglycerol acyltransferase; CPT: CDP-choline: diacylglycerol cholinephosphotransferase; PDCT: phosphatidylcholine: diacylglycerol cholinephosphotransferase. Image modified from Regmi et al., 2020 (doi: 10.1104/pp.20.00461)
